Organism: Homo sapiens
Type: enzyme
EC: 3.5.1.98
Location: Nucleus
General function: Involved in histone deacetylase activity
Specific function: Isoform 3 lacks active site residues and therefore is catalytically inactive. Represses MEF2-dependent transcription by recruiting HDAC1 and/or HDAC3. Seems to inhibit skeletal myogenesis and to be involved in heart development. Protects neurons from apoptosis, both by inhibiting JUN phosphorylation by MAPK10 and by repressing JUN transcription via HDAC1 recruitment to JUN promoter
Domains: Hist_deacetyl (PF00850)

Associated metabolites
Butyric acid (PMID 17258775); 4-ene-Valproic acid (PMID 15166525, 15242819, 15289798, 15685243, 15850602, 17514356, 20811699)

Gene Ontology
Component: histone deacetylase complex; chromatin remodeling complex; protein complex; macromolecular complex
Function: hydrolase activity, acting on carbon-nitrogen (but not peptide) bonds, in linear amides; histone deacetylase activity; hydrolase activity, acting on carbon-nitrogen (but not peptide) bonds; hydrolase activity; catalytic activity
Process: chromatin modification; cellular process; cellular component organization at cellular level; organelle organization; chromosome organization; chromatin organization

References
PMID 15489334, PMID 19690332, PMID 17081983, PMID 12853948, PMID 9872452, PMID 20188095, PMID 16611996, PMID 10487761, PMID 10523670, PMID 12032081, PMID 11535832, PMID 12706107, PMID 12590135, PMID 10487760, PMID 10655483

Protein: Histone deacetylase 9 (gene HDAC9, UniProt Q9UKV0, HMDBP02256, locus 7p21.1); also called HD7, HD7b, HD9, Histone deacetylase 7B, Histone deacetylase-related protein, MEF2-interacting transcription repressor MITR